References for The Bacterial Microcompartment Shell/Pore-forming Protein-2 (BMC-SP2) Family (TC 1.S.2)

Crowley, C.S., M.R. Sawaya, T.A. Bobik, and T.O. Yeates. (2008). Structure of the PduU shell protein from the Pdu microcompartment of Salmonella. Structure 16: 1324-1332.
Heldt, D., S. Frank, A. Seyedarabi, D. Ladikis, J.B. Parsons, M.J. Warren, and R.W. Pickersgill. (2009). Structure of a trimeric bacterial microcompartment shell protein, EtuB, associated with ethanol utilization in Clostridium kluyveri. Biochem. J. 423: 199-207.
Sagermann, M., A. Ohtaki, and K. Nikolakakis. (2009). Crystal structure of the EutL shell protein of the ethanolamine ammonia lyase microcompartment. Proc. Natl. Acad. Sci. USA 106: 8883-8887.
Takenoya, M., K. Nikolakakis, and M. Sagermann. (2010). Crystallographic insights into the pore structures and mechanisms of the EutL and EutM shell proteins of the ethanolamine-utilizing microcompartment of Escherichia coli. J. Bacteriol. 192: 6056-6063.
Thompson, M.C., D. Cascio, D.J. Leibly, and T.O. Yeates. (2015). An allosteric model for control of pore opening by substrate binding in the EutL microcompartment shell protein. Protein. Sci. 24: 956-975.